Pathway figure: Main pathways of C (a), N (b), and S (c) metabolism
Paper: Shrub Expansion Impacts on Carbon, Nitrogen, and Sulfur Cycles and Microorganism Communities in Wetlands in Northeastern China. Shenzheng Wang, et al. Microorganisms. 2025 Sep;13(9). PMC12471810, F7
Candidate Homo sapiens genes, from OCR of the figure and alias matching: RTCA, SI, SUOX

Caption: Main pathways of C (a), N (b), and S (c) metabolism. Each pie chart represents the composition of functional pathway abundance corresponding to different subgroups, and the size of the pie chart represents the total abundance size of each pathway. CK: no expansion; SI: mild expansion; MI: moderate expansion; HI: severe expansion
